glycogenolysis

Organism: Homo sapiens
Source: HumanCyc 17.1

Reactions in order:
1. phosphate + a glycogen => α-D-glucose 1-phosphate + a limit dextrin (EC 2.4.1.1; GLYCOPHOSPHORYL-RXN)
   enzyme: glycogen phosphorylase, encoded by PYGM; evidence: experimental, PMID 3466902. Note: Glycogen phosphorylases catalyze the phosphorolysis of an α1,4 glycosidic bond in glycogen to yield glucose-1-phosphate for glycolysis [PMID 10980448]. Humans have three isoforms of glycogen phosphorylase, glycogen phosphorylase, liver isoform, glycogen phosphorylase, brain isoform and glycogen phosphorylase, muscle isoform. The muscle isoform demonstrates more susceptibility to the allosteric effector AMP than the liver isoform [PMID 3346228]. The enzyme is a homodimer phosphorylase b, which associates into a tetramer to form the enzymatically active phosphorylase A. Phosphorylation by phosphorylase kinase of Ser-15 on phosphorylase B coverts it to phosphorylase A [PMID 1150650]. Mutations in the gene give rise to glycogen storage disease V or McArdle's disease [PMID 3466902][PMID 9633816]. The disease is characterized by exercise intolerance, muscle cramps, and recurrent myoglobinuria [PMID 8316268].
   enzyme: glycogen phosphorylase, encoded by PYGL; evidence: experimental, PMID 9536091. Note: Glycogen phosphorylases catalyze the phosphorolysis of an α1,4 glycosidic bond in glycogen to yield glucose-1-phosphate for glycolysis [PMID 10980448]. Humans have three isoforms of glycogen phosphorylase, glycogen phosphorylase, liver isoform, glycogen phosphorylase, brain isoform and glycogen phosphorylase, muscle isoform. Liver glycogen phosphorylase plays an important role in hepatic glucose production. This is particularly relevant in diseases like diabetes, where hepatic glucose production can contribute to the prexisting high blood glucose levels. Therefore, inhibition of Liver glycogen phosphorylase has an important role in the regulation of diabetes. Several allosteric regulators of the enzyme have recently been discovered, which could have important therapeutic implications [PMID 10980448]. Liver glycogen phosphorylase is also regulated through phosphorylation by phosphorylase kinase [PMID 9529348]. Glycogen phosphorylase exists as homodimer which is associated with glycogen, known as phosphorylase b. Phosphorylation by phosphorylase kinase forms the active tetramer phosphorylase a. Mutations in the PYGL gene give rise to heritable deficiencies of liver glycogen phosphorylase in glycogen storage disease type VI, also known as Hers disease [PMID 9529348]. It is manifested at an early age by hepatomegaly and growth retardation.
   enzyme: glycogen phosphorylase, encoded by PYGB; evidence: experimental, PMID 3346228. Note: Glycogen phosphorylases catalyze the phosphorolysis of an α1,4 glycosidic bond in glycogen to yield glucose-1-phosphate for glycolysis [PMID 10980448]. Humans have three isoforms of glycogen phosphorylase, glycogen phosphorylase, liver isoform, glycogen phosphorylase, brain isoform and glycogen phosphorylase, muscle isoform. The brain isoform has been cloned and sequenced, and demonstrates more susceptibility to the allosteric effector AMP than the liver isoform [PMID 3346228]. The enzyme is a homodimer phosphorylase b, which associates into a tetramer to form the enzymatically active phosphorylase A. Phosphorylation of Ser-15 by phosphorylase kinase on phosphorylase B coverts it to phosphorylase A [PMID 1150650].
2. a limit dextrin <=> a limit dextrin with short branches (EC 2.4.1.25; RXN-9023)
   enzyme: 4-α-glucanotransferase, encoded by AGL; evidence: experimental, PMID 2961257. Note: This monomeric multifunctional enzyme can act as a 4-α-glucanotransferase and amylo-α1,6-glucosidase in glycogen degradation. It can transfer part of an α 1,4-D-glucan to a new position or hydrolyze α1,6-D-glucosidic branch linkages [PMID 17908927]. There are several isoforms of the enzyme expressed in a wide variety of tissue. The AGL gene may contain multiple promoter regions which confer differential tissue expression [PMID 8954797]. In addition, six splice variants that differ in the 5' end have been identified in liver and muscle tissue. Variants 1, 5, and 6 are present in both liver and muscle, whereas variants 2, 3, and 4 occur in muscle. Variants 1 through 4 encode identical proteins (isoform 1) that include 27 N-terminal amino acids not found in splice variants 5 and 6. Variants 5 and 6 encode different amino-terminal ends of 10 and 11 amino acids in protein isoforms 2 and 3, respectively, with the remainder of the peptide identical to that of isoforms 1. Mutations in the gene give rise to the metabolic disorder, glycogen storage disease III, characterized by accumulation of abnormally branched glycogen. The clinical manifestations vary depending on which isoform is deficient [PMID 9332391].
3. a limit dextrin with short branches + H2O => a debranched limit dextrin + β-D-glucose (EC 3.2.1.33; 3.2.1.33-RXN)
   enzyme: amylo-alpha-1,6-glucosidase, encoded by AGL; evidence: experimental, PMID 2961257. Note: This monomeric multifunctional enzyme can act as a 4-α-glucanotransferase and amylo-α1,6-glucosidase in glycogen degradation. It can transfer part of an α 1,4-D-glucan to a new position or hydrolyze α1,6-D-glucosidic branch linkages [PMID 17908927]. There are several isoforms of the enzyme expressed in a wide variety of tissue. The AGL gene may contain multiple promoter regions which confer differential tissue expression [PMID 8954797]. In addition, six splice variants that differ in the 5' end have been identified in liver and muscle tissue. Variants 1, 5, and 6 are present in both liver and muscle, whereas variants 2, 3, and 4 occur in muscle. Variants 1 through 4 encode identical proteins (isoform 1) that include 27 N-terminal amino acids not found in splice variants 5 and 6. Variants 5 and 6 encode different amino-terminal ends of 10 and 11 amino acids in protein isoforms 2 and 3, respectively, with the remainder of the peptide identical to that of isoforms 1. Mutations in the gene give rise to the metabolic disorder, glycogen storage disease III, characterized by accumulation of abnormally branched glycogen. The clinical manifestations vary depending on which isoform is deficient [PMID 9332391].
4. phosphate + a debranched limit dextrin => α-D-glucose 1-phosphate (EC 2.4.1.1; RXN-9025)
   enzyme: glycogen phosphorylase, encoded by PYGL; evidence: experimental, PMID 9536091. Note: Glycogen phosphorylases catalyze the phosphorolysis of an α1,4 glycosidic bond in glycogen to yield glucose-1-phosphate for glycolysis [PMID 10980448]. Humans have three isoforms of glycogen phosphorylase, glycogen phosphorylase, liver isoform, glycogen phosphorylase, brain isoform and glycogen phosphorylase, muscle isoform. Liver glycogen phosphorylase plays an important role in hepatic glucose production. This is particularly relevant in diseases like diabetes, where hepatic glucose production can contribute to the prexisting high blood glucose levels. Therefore, inhibition of Liver glycogen phosphorylase has an important role in the regulation of diabetes. Several allosteric regulators of the enzyme have recently been discovered, which could have important therapeutic implications [PMID 10980448]. Liver glycogen phosphorylase is also regulated through phosphorylation by phosphorylase kinase [PMID 9529348]. Glycogen phosphorylase exists as homodimer which is associated with glycogen, known as phosphorylase b. Phosphorylation by phosphorylase kinase forms the active tetramer phosphorylase a. Mutations in the PYGL gene give rise to heritable deficiencies of liver glycogen phosphorylase in glycogen storage disease type VI, also known as Hers disease [PMID 9529348]. It is manifested at an early age by hepatomegaly and growth retardation.
   enzyme: glycogen phosphorylase, encoded by PYGB; evidence: experimental, PMID 3346228. Note: Glycogen phosphorylases catalyze the phosphorolysis of an α1,4 glycosidic bond in glycogen to yield glucose-1-phosphate for glycolysis [PMID 10980448]. Humans have three isoforms of glycogen phosphorylase, glycogen phosphorylase, liver isoform, glycogen phosphorylase, brain isoform and glycogen phosphorylase, muscle isoform. The brain isoform has been cloned and sequenced, and demonstrates more susceptibility to the allosteric effector AMP than the liver isoform [PMID 3346228]. The enzyme is a homodimer phosphorylase b, which associates into a tetramer to form the enzymatically active phosphorylase A. Phosphorylation of Ser-15 by phosphorylase kinase on phosphorylase B coverts it to phosphorylase A [PMID 1150650].
   enzyme: glycogen phosphorylase, encoded by PYGM; evidence: experimental, PMID 3466902. Note: Glycogen phosphorylases catalyze the phosphorolysis of an α1,4 glycosidic bond in glycogen to yield glucose-1-phosphate for glycolysis [PMID 10980448]. Humans have three isoforms of glycogen phosphorylase, glycogen phosphorylase, liver isoform, glycogen phosphorylase, brain isoform and glycogen phosphorylase, muscle isoform. The muscle isoform demonstrates more susceptibility to the allosteric effector AMP than the liver isoform [PMID 3346228]. The enzyme is a homodimer phosphorylase b, which associates into a tetramer to form the enzymatically active phosphorylase A. Phosphorylation by phosphorylase kinase of Ser-15 on phosphorylase B coverts it to phosphorylase A [PMID 1150650]. Mutations in the gene give rise to glycogen storage disease V or McArdle's disease [PMID 3466902][PMID 9633816]. The disease is characterized by exercise intolerance, muscle cramps, and recurrent myoglobinuria [PMID 8316268].
5. α-D-glucose 1-phosphate => D-glucose-6-phosphate (EC 5.4.2.2; RXN66-532)
   enzyme: phosphoglucomutase, encoded by PGM1; located in cytoplasm; evidence: experimental, PMID 2533352. Note: Phosphoglucomutase is a phosphotransferase that functions in both glycolysis and gluconeogenesis by catalyzing the transfer of phosphate between the 1- and 6- positions of glucose. The enzyme participates in a number of metabolic pathways in the cell. There are two alleles in humans - phosphoglucomutase-1 and phosphoglucomutase-2, both of which are monomeric enzymes with a molecular weight of about 60 kDa. In most cell types the PGM1 isozyme predominates, representing about 90 % of the total PGM activity, except in red cells where PGM2 is a major isoenzyme. Both forms have been purified from red blood cells and placenta [PMID 2533352][PMID 2149596]. Characterization of the purified proteins showed that while PGM1 is a "true" phosphoglucomutase, being specific to mutate glucose monophosphates, PGM2 displays both phosphoribomutase and glucose 1,6-bisphosphate synthetic activities [PMID 2533352, 2149596].
   enzyme: phosphoglucomutase, encoded by PGM2; evidence: experimental, PMID 2533352. Note: Phosphoglucomutase is a phosphotransferase that functions in both glycolysis and gluconeogenesis by catalyzing the transfer of phosphate between the 1- and 6- positions of glucose. The enzyme participates in a number of metabolic pathways in the cell. There are two alleles in humans - phosphoglucomutase-1 and phosphoglucomutase-2, both of which are monomeric enzymes with a molecular weight of about 60 kDa. In most cell types the PGM1 isozyme predominates, representing about 90 % of the total PGM activity, except in red cells where PGM2 is a major isoenzyme. Both forms have been purified from red blood cells and placenta [PMID 2533352][PMID 2149596]. Characterization of the purified proteins showed that while PGM1 is a "true" phosphoglucomutase, being specific to mutate glucose monophosphates, PGM2 displays both phosphoribomutase and glucose 1,6-bisphosphate synthetic activities [PMID 2533352, 2149596].
6. H2O + D-glucose-6-phosphate => D-glucose + phosphate (EC 3.1.3.9; RXN66-526)
   enzyme: glucose-6-phosphatase, encoded by G6PC1; located in endoplasmic reticulum lumen; evidence: experimental, PMID 8211187. Note: Glucose-6-phosphatase (G6Pase) is an integral membrane protein of the endoplasmic reticulum that catalyzes the hydrolysis of D-glucose 6-phosphate to D-glucose and orthophosphate [PMID 12093795]. There are three known isoforms of the enzyme glucose-6-phosphatase, glucose-6-phosphatase 2 and glucose-6-phosphatase 3. It is a key enzyme in glucose homeostasis, functioning in both gluconeogenesis and glycogenolysis. Studies of G6Pase in the primary gluconeogenic tissue of liver and kidney revealed that G6Pase forms a complex with the glucose-6-phosphate transporter and their activities are tightly coupled [PMID 8640227]. Defects in the glucose-6-phosphate transporter causes glycogen storage disease type 1b [PMID 10026167]. Defects in the enzyme cause glycogen storage disease type Ia (von Gierke disease) [PMID 8211187][PMID 11739393].
   enzyme: glucose-6-phosphatase, encoded by G6PC3; evidence: experimental, PMID 12965222. Note: Glucose-6-phosphatase is an integral membrane protein of the endoplasmic reticulum that catalyzes the hydrolysis of D-glucose 6-phosphate to D-glucose and orthophosphate [PMID 12093795]. There are three known isoforms of the enzyme glucose-6-phosphatase, glucose-6-phosphatase 2 and glucose-6-phosphatase 3. It is a key enzyme in glucose homeostasis, functioning in both gluconeogenesis and glycogenolysis. This isoform of glucose-6-phosphatase (G6PC3) is ubiquitiously expressed in a variety of tissues. Human brain G6PC3 protein was able to hydrolyse glucose 6-phosphate in transfected Chinese hamster ovary cells [PMID 12965222]. Mutations in G6PC3 causes severe congenital neutropenia characterized by a lack of mature neutrophils resulting in persistent severe bacterial infections [PMID 19118303].
   enzyme: glucose-6-phosphatase, encoded by G6PC2; evidence: experimental, PMID 14722102. Note: Glucose-6-phosphatase is an integral membrane protein of the endoplasmic reticulum that catalyzes the hydrolysis of D-glucose 6-phosphate to D-glucose and orthophosphate [PMID 12093795]. There are three known isoforms of the enzyme glucose-6-phosphatase, glucose-6-phosphatase 2 and glucose-6-phosphatase 3. It is a key enzyme in glucose homeostasis, functioning in both gluconeogenesis and glycogenolysis. This isoform is expressed in islet cells of the pancreas and to a lower extent in the testis [PMID 10078553]. Polymorphisms in G6PC2 define the fasting plasma glucose levels quantitative trait [PMID 18521185]. Higher fasting plasma glucose levels are a diagnostic marker for type 2 diabetes [PMID 18451265].

Genes (9): PYGM, PYGL, PYGB, AGL, PGM1, PGM2, G6PC1, G6PC3, G6PC2

Identifier: PWY-5941-1
Synonyms: glycogenolysis II
Evidence: experimental
References: PMID 1374391

Summary:
Background Glycogen is a glucose storage molecule whose accumulation is under rigorous control in many cells. Glycogen has a highly branched structure and is formed of small chains of 8 to 12 glucose molecules linked together by α-(1,4) bonds (these short linear chains are also called maltodextrins) that are in turn linked to each other by α-(1,6) bonds, known as branch linkages. About this Pathway Glycogen is degraded by two enzyme working in tandem - glycogen phosphorylase and glycogen debranching enzyme. Glycogen phosphorylase progressively releases α-D-glucopyranose 1-phosphate from the linear α-(1,4)-glucosidic bonds, but is not able to break bonds that are close to the α-(1,6)-branch linkages. It cleaves the bond by substitution of a phosphoryl group for the α-(1,4) linkage. This continues until four residues before a glucose that has a α-(1,6) linkage. The highly-branched, short-chained product formed from exhaustive hydrolysis by glycogen phosphorylase has been named an α-limit dextrin, since it is the limit of what this enzyme is able to achieve on its own [PMID 11949933]. Multifunctional glycogen debranching enzyme subsequently cleaves the short branches to form the a debranched α-limit dextrin. It transfers three of the remaining four glucose units to the end of another glycogen branch, exposing the α-(1,6) branch point [PMID 17908927]. The α-(1,6) glucosidase activity of glycogen debranching enzyme removes the final glucose residue of the branch as a molecule of glucose. This is the only time glucose is directly released during glycogenolysis, and it is promptly phosphorylated to glucose-1-phosphate by hexokinase. Once all the branches are removed, glycogen phosphorylase can resume its activity, resulting in the complete breakdown of a debranched α-limit dextrin to α-D-glucopyranose 1-phosphate units. The α-D-glucopyranose 1-phosphate is converted to D-glucose-1-phosphate, which is then transformed to D-glucose for glycolysis [PMID 10980448]. Glycogenolysis takes place in myocytes and hepatocytes in response to hormonal and neural cues like glucagon and adrenaline. In muscle, glycogenolysis is stimulated only by adrenaline and plays an important role in the fight-or-flight response, providing an immediate source of D-glucose 6-phosphate for glycolysis. The enzyme glucose-6-phosphatase is not present in muscle cells. In the liver, glycogenolysis plays a role in the regulation of blood glucose levels. The phosphate group of glucose-6-phosphate is removed by glucose-6-phosphatase to release glucose [PMID 22761565].
